sucrose:1,4-alpha-D-glucan 4-alpha-D-glucosyltransferase
KEGG reaction R01823

Equation:
Sucrose + Amylose <=> D-Fructose + Amylose

Compounds:
* Sucrose (C00089, C12H22O11)
* D-Fructose (C00095, C6H12O6)
* Amylose (C00718, (C6H10O5)n)

Substrate-product pairs:
* Sucrose / D-Fructose (RC00028)

Pathways:
* Starch and sucrose metabolism (map00500)
* Metabolic pathways (map01100)

Enzymes:
* amylosucrase (EC 2.4.1.4)

Orthologs:
* amylosucrase (ams, K05341)

Comment:
* Same as: R06052

Cross-references:
* RHEA: 24575
